Reaction: Tetrahydrofolyl-[Glu](n) <-> 5,6,7,8-Tetrahydrofolate + Poly-L-glutamate (SABIO-RK)